Curated chemical-gene interactions, Comparative Toxicogenomics Database
Organism: Aedes aegypti

Interactions in context:
- ORCO affects the susceptibility to the compound (PMID 23719379)

Compound: DEET (MeSH D003671)
